Reaction: 5beta-Pregnan-3alpha,21-diol-20-one (MNXM164361) + NADP(+) (MNXM5) = 5beta-Pregnane-21-ol-3,20-dione (MNXM164362) + NADPH (MNXM738702)
Not balanced or not checked.
Compounds:
- 5beta-Pregnan-3alpha,21-diol-20-one (MNXM164361; sabiorkM:26648)
- NADP(+) (MNXM5; chebi:58349), C21H25N7O17P3, charge -3, SMILES NC(=O)C1=CC=C[N+]([C@@H]2O[C@H](COP(=O)([O-])OP(=O)([O-])OC[C@H]3O[C@@H](N4C=NC5=C4N=CN=C5N)[C@H](OP(=O)([O-])[O-])[C@@H]3O)[C@@H](O)[C@H]2O)=C1
- 5beta-Pregnane-21-ol-3,20-dione (MNXM164362; sabiorkM:26642)
- NADPH (MNXM738702; chebi:57783), C21H26N7O17P3, charge -4, SMILES NC(=O)C1=CN([C@@H]2O[C@H](COP(=O)([O-])OP(=O)([O-])OC[C@H]3O[C@@H](N4C=NC5=C4N=CN=C5N)[C@H](OP(=O)([O-])[O-])[C@@H]3O)[C@@H](O)[C@H]2O)C=CC1

The same reaction in each source database:
- SABIO-RK: NADP+ + 5beta-Pregnan-3alpha,21-diol-20-one = H+ + NADPH + 5beta-Pregnane-21-ol-3,20-dione

Names: 3(or 17)alpha-hydroxysteroid dehydrogenase
EC numbers: 1.1.1.209 (3(or 17)alpha-hydroxysteroid dehydrogenase)
Source identifiers: SABIO-RK 13072
MetaNetX MNXR131725
